DAPI
Bos taurus, Comparative Toxicogenomics Database, MeSH C007293

Effects on cell and tissue processes:
- DAPI results in increased DNA binding, in Thymus Gland (PMID 27016192)
- troxerutin inhibits the reaction [DAPI results in increased DNA binding], in Thymus Gland (PMID 27016192)
